Organism: Homo sapiens
Source: CORUM
Cell line: HEK 293E cells
Purification: coimmunoprecipitation
Reference: PMID 15908431

Subunits (3):
- CDH2 (cadherin 2): Cadherin-2
- CTNNB1 (catenin beta 1): Catenin beta-1
- DLL1 (delta like canonical Notch ligand 1): Delta-like protein 1

Complex: DLL1-CTNNB1-CDH2 complex
Experimental results suggest that Dll1 is presented on the surface of adherens junctions formed at the apical termini of processes through interaction with MAGI1 to activate Notch on neighboring cells in the developing central nervous system.
Functions: adherens junction; protein localization to adherens junction
